Text mining of the figure suggests these Homo sapiens genes: MDM2, BBC3, SCRT2, TP53

Caption: Role of Scratch2 in neuron survival during development. (a) In the wild-type embryo, Scratch2 maintains puma transcription repressed, allowing neuronal differentiation and survival. (b) Scratch2 downregulation de-represses puma, permitting p53 binding to its response element in the intron and resulting in neuronal cell death. Apoptosis mediated by the intrinsic pathway in these cells induces the extrinsic apoptotic program in the neighboring cells. Dying cells induce progenitor cells in the ventricular zone to increase proliferation in an attempt to compensate for cell loss. (c) On DNA damage, p53 induces the transcription of several target genes, including mdm2, puma and scratch2. p53 protein levels are controlled by degradation induced by Mdm2. Cells expressing high levels of Scratch2 can interfere with the p53 apoptotic program through the repression of puma, leading to cell survival. A long-lasting or strong damage induces apoptosis as the final outcome of persistent p53 activity
Paper: Repression of Puma by Scratch2 is required for neuronal survival during embryonic development. E Rodríguez-Aznar, et al. Cell Death Differ. 2011 Jul;18(7):1196-1207. PMC3131948, F8
Pathway figure: Role of Scratch2 in neuron survival during development
